Shigella flexneri targets the HP1G subcode through the phosphothreonine lyase OspF
Shigella flexneri targets the HP1γ subcode through the phosphothreonine lyase OspF. Habiba Harouz, et al. EMBO J. 2014 Nov 18;33(22):2606-2622. PMC4282571, Figure 8

In unstimulated cells (ns), HP1 is brought to the promoter by histone H3K9 methylation and acts as a transcriptional repressor.Shigella flexneri infection results in activation of the MAPK/MSK1 pathway, but this activation is rapidly dampened by OspF that dephosphorylates ERK. The combined effect of these two events is a moderate transcriptional activation of IL8. This causes HP1γ to leave the promoter, while inactivation of ERK prevents it from getting phosphorylated and join the transcription machinery. Consequently, accumulation of HP1γ at the IL8 gene drops.Upon ospF Shigella infection or treatment with PMA, the MAPK nuclear pathway is fully triggered, levels of histone H3 marks permissive for transcription are increased (H3S10), and the transcription machinery is recruited. Activation of the MAPK nuclear pathway induces HP1γ phosphorylation and allows for its recruitment to IL8 and other similarly regulated immune genes.In MEF KO cells, the loss of HP1γ eliminates an important checkpoint in the control of immune gene activation, leading to a deregulated possibly excessive gene expression in response to MAPK activation.

Candidate Homo sapiens genes, from OCR of the figure and alias matching: MAPK12, MAPK13, MAPK11, MAPK9, MAPK10, RPS6KA5, MAPK1, MAPK3, MAPK8, MAPK14
